Transport between c and erm in Rhodotorula toruloides
Subsystem of rhto, a genome-scale metabolic model of Rhodotorula toruloides. It holds 2 reactions.

1. linoleate transport, cytoplasm-endoplasmic reticulum membrane
   linoleate [cytoplasm] ⇌ linoleate [endoplasmic reticulum membrane]

2. linolenate transport, cytoplasm-endoplasmic reticulum membrane
   linolenate [cytoplasm] ⇌ linolenate [endoplasmic reticulum membrane]